Automatic matches of the figure's words to Homo sapiens gene names (unchecked): ATF6, TXNIP, EIF2A, ATF4, NLRP3, BAX

Caption: ER stress-mediated apoptosis and inflammation in cardiovascular disease. When prolonged ER stress occurs, activation of CHOP-mediated and JNK/p38 MAPK-mediated apoptosis signaling pathways regulate the Bcl-2 family, which controls the balance of pro-/antiapoptotic signaling, and ER stress-induced apoptosis signaling dampens eNOS expression with the increased oxidative stress. The IRE1α/TRAF2/ASK1 complex also activates caspase-12 and ultimately induces cell apoptosis. Furthermore, ER stress-mediated NF-κB-IKK activates NLRP3 inflammasome and mediates eNOS activity. Excessive ER stress and activation of the IRE1α/TRAF2/ASK1 pathway increase TXNIP activation that subsequently induces NLRP3 inflammasome and reduced eNOS activity. The IRE1α/TRAF2/ASK1 complex also contributes to the expression of proinflammations that stimulate NLRP3 inflammasome-induced caspase-1 and IL-1β and UPR-mediated IL-6. ER stress also activates IL-8, MCP-1, and TNF-α expression. Ultimately, the accumulation of ER stress-mediated apoptotic and inflammatory responses decreases the eNOS activity which diminishes NO bioavailability and causes vascular dysfunction. The yellow arrows represent ER stress-mediated pathway.
Paper: The Role of Endoplasmic Reticulum Stress in Cardiovascular Disease and Exercise. Junyoung Hong, et al. Int J Vasc Med. 2017;2017:2049217. PMC5569752, F1
Pathway figure: ER stress-mediated apoptosis and inflammation in cardiovascular disease
